Equation: Ni(2+)(out) + ATP + H2O = Ni(2+)(in) + ADP + phosphate + H(+)
Left side:
- Ni(2+) [nickel(2+)] (outside): CHEBI:49786; formula Ni, charge 2; SMILES [Ni+2]
- ATP [ATP(4−)]: CHEBI:30616; formula C10H12N5O13P3, charge -4; SMILES Nc1ncnc2c1ncn2[C@@H]1O[C@H](COP(=O)([O-])OP(=O)([O-])OP(=O)([O-])[O-])[C@@H](O)[C@H]1O
- H2O [water]: CHEBI:15377; formula H2O, charge 0; SMILES O
Right side:
- Ni(2+) [nickel(2+)] (inside): CHEBI:49786; formula Ni, charge 2; SMILES [Ni+2]
- ADP [ADP(3−)]: CHEBI:456216; formula C10H12N5O10P2, charge -3; SMILES Nc1ncnc2c1ncn2[C@@H]1O[C@H](COP(=O)([O-])OP(=O)([O-])[O-])[C@@H](O)[C@H]1O
- phosphate [hydrogenphosphate]: CHEBI:43474; formula HO4P, charge -2; SMILES O=P([O-])([O-])O
- H(+) [hydron]: CHEBI:15378; formula H, charge 1; SMILES [H+]
Reaction SMILES (left to right): [Ni+2].NC1=NC=NC2=C1N=CN2[C@@H]1O[C@H](COP(=O)([O-])OP(=O)([O-])OP(=O)([O-])[O-])[C@@H](O)[C@H]1O.[H]O[H]>>[Ni+2].NC1=NC=NC2=C1N=CN2[C@@H]1O[C@H](COP(=O)([O-])OP(=O)([O-])[O-])[C@@H](O)[C@H]1O.O=P([O-])([O-])O.[H+]
Status: approved, transport across a membrane, chemically balanced.

Enzymes curated in Swiss-Prot (53 proteins, 28 organisms):
- Rhodobacter capsulatus (strain ATCC BAA-309 / NBRC 16581 / SB1003): nikO (D5AQY6; physiological direction left-to-right; experimental; PMID:16352848)
- Brucella abortus (strain 2308): nikE (Q2YL69; by sequence model); nikD (Q2YL70; by sequence model)
- Brucella abortus biovar 1 (strain 9-941): nikE (Q578S7; by sequence model); nikD (Q578S8; by sequence model)
- Brucella melitensis biotype 1 (strain ATCC 23456 / CCUG 17765 / NCTC 10094 / 16M): nikE (Q8YCN7; by sequence model); nikD (Q8YCN8; by sequence model)
- Brucella suis biovar 1 (strain 1330): nikD (Q8FVM9; by sequence model); nikE (Q8FVN0; by sequence model)
- Escherichia coli (strain K12): nikD (P33593; by sequence model); nikE (P33594; by sequence model)
- Escherichia coli (strain UTI89 / UPEC): nikE (Q1R5D8; by sequence model); nikD (Q1R5D9; by sequence model)
- Escherichia coli O157:H7: nikE (Q8X4L6; by sequence model); nikD (Q8X5U1; by sequence model)
- Escherichia coli O6:H1 (strain CFT073 / ATCC 700928 / UPEC): nikE (Q8FCM9; by sequence model); nikD (Q8FCN0; by sequence model)
- Escherichia coli O6:K15:H31 (strain 536 / UPEC): nikE (Q0TBX8; by sequence model); nikD (Q0TBX9; by sequence model)
- Mycobacterium tuberculosis (strain CDC 1551 / Oshkosh): ctpD (P9WPT2)
- Mycolicibacterium smegmatis (strain ATCC 700084 / mc(2)155) (Mycobacterium smegmatis): ctpD (A0R3A7)
- Pseudomonas putida (strain ATCC 47054 / DSM 6125 / CFBP 8728 / NCIMB 11950 / KT2440): nikE (Q88HL0; by sequence model); nikD (Q88HL1; by sequence model)
- Rhodospirillum rubrum (strain ATCC 11170 / ATH 1.1.1 / DSM 467 / LMG 4362 / NCIMB 8255 / S1): nikD (Q2RS21; by sequence model); nikE (Q2RS22; by sequence model)
- Shigella boydii serotype 4 (strain Sb227): nikE (Q31VE6; by sequence model); nikD (Q31VE7; by sequence model)
- Shigella dysenteriae serotype 1 (strain Sd197): nikE (Q32AQ1; by sequence model); nikD (Q32AQ2; by sequence model)
- Shigella flexneri: nikE (Q83J77; by sequence model); nikD (Q83J78; by sequence model)
- Shigella flexneri serotype 5b (strain 8401): nikE (Q0SZJ3; by sequence model); nikD (Q0SZJ4; by sequence model)
- Shigella sonnei (strain Ss046): nikE (Q3YW48; by sequence model); nikD (Q3YW49; by sequence model)
- Staphylococcus aureus (strain COL): nikD (Q5HG40; physiological direction left-to-right; by similarity); nikE (Q5HG41; physiological direction left-to-right; by similarity)
- Staphylococcus aureus (strain MRSA252): nikD (Q6GH27; physiological direction left-to-right; by similarity); nikE (Q6GH28; physiological direction left-to-right; by similarity)
- Staphylococcus aureus (strain MSSA476): nikD (Q6G9I0; physiological direction left-to-right; by similarity); nikE (Q6G9I1; physiological direction left-to-right; by similarity)
- Staphylococcus aureus (strain MW2): nikD (Q8NWT5; physiological direction left-to-right; by similarity); nikE (Q8NWT6; physiological direction left-to-right; by similarity)
- Staphylococcus aureus (strain Mu50 / ATCC 700699): nikD (Q99UA2; physiological direction left-to-right; by similarity); nikE (Q99UA3; physiological direction left-to-right; by similarity)
- Staphylococcus aureus (strain N315): nikD (Q7A5Q8; physiological direction left-to-right; by similarity); nikE (Q7A5Q9; physiological direction left-to-right; by similarity)
- Staphylococcus aureus (strain NCTC 8325 / PS 47): nikD (Q2FYQ7; physiological direction left-to-right; curator inference; PMID:20662775); nikE (Q2FYQ8; physiological direction left-to-right; curator inference; PMID:20662775)
- Staphylococcus aureus (strain USA300): nikD (Q2FH57; physiological direction left-to-right; by similarity); nikE (Q2FH58; physiological direction left-to-right; by similarity)
- Staphylococcus aureus (strain bovine RF122 / ET3-1): nikD (Q2YXY9; physiological direction left-to-right; by similarity); nikE (Q2YXZ0; physiological direction left-to-right; by similarity)

Literature: PMID:7934931, PMID:9294450

Enzyme classification: EC 7.2.2.11, ABC-type Ni(2+) transporter
Gene Ontology function: GO:0015413 ABC-type nickel transporter activity
Cross-references: EcoCyc ABC-20-RXN; MetaCyc ABC-20-RXN
Rhea entry RHEA:15557.
